Tmem247 (MGI:MGI:1925719)
Organism: Mus musculus
Type: Gene Ontology causal activity model

Annotated activities:
- Tmem247 has no recorded molecular function [GO_REF:0000015]
- Tmem247 has no recorded biological process [GO_REF:0000015]
Other statements:
- Tmem247 (located in endoplasmic reticulum (part of testis)) [PMID 17662146]